EC 3.2.1.52: beta-N-acetylhexosaminidase (BRENDA) (part 16 of 23)
Reaction: hydrolysis of terminal non-reducing N-acetyl-D-hexosamine residues in N-acetyl-beta-D-hexosaminides

Source tissue (continued):
- leaf (primary leaves); Triticum aestivum [Barber 1989]
- leukocyte; Homo sapiens [Prence 1996, Den Tandt 1991, Prence 1993]
- leukocyte (from peripheral blood); Homo sapiens [Ribeiro 1991]
- leukocyte (lysate); Homo sapiens [Perez 1999a]
- liver; Armadillo officinalis, Homo sapiens, Penaeus japonicus, Mus musculus, Bos taurus, Sotalia fluviatilis [Wheeler 1982, Dewji 1986, Potier 1979, Dawson 1973, Koga 1996, Gutternigg 2009, Li 2009, Gomes Junior 2010]
- liver (increased activity in pregnant rats); Rattus norvegicus [Tancini 2000]
- lung; Mus musculus [Gutternigg 2009]
- lung (increased activity in pregnant rats); Rattus norvegicus [Tancini 2000]
- lymphoblast; Homo sapiens [Ribeiro 1991, Miller 1993]
- macrophage (the importance of beta-hexosaminidase for restricting mycobacterial growth during mammalian infections is confirmed in macrophages from beta-hexosaminidase knockout mice. beta-Hexosaminidase is characterized as a peptidoglycan hydrolase that exerts its mycobactericidal effect at the macrophage plasma membrane during mycobacteria-induced secretion of lysosomes); Mus musculus [Koo 2008]
- malpighian tubule (of fifth instar larvae, BmGlcNAcase 1); Bombyx mori [Kokuho 2010]
- mammary gland; Bos taurus [Kitchen 1985]
- mid intestine (of fifth instar larvae); Bombyx mori [Kokuho 2010]
- mid intestine (of fifth instar larvae, BmGlcNAcase 1); Bombyx mori [Kokuho 2010]
- milk; Homo sapiens [Dudzik 2008]
- mononuclear cell; Homo sapiens [Den Tandt 1991]
- mycelium; Streptomyces sp., Phycomyces blakesleeanus [Iwamoto 1987, Cohen 1986]
- neuronal cell line; Mus musculus [Arfi 2006]
- ovary (decreased activity in pregnant rats); Rattus norvegicus [Tancini 2000]
- ovary (of fifth instar larvae); Bombyx mori [Kokuho 2010]
- ovary (of fifth instar larvae, BmGlcNAcase 1); Bombyx mori [Kokuho 2010]
- oviduct; Gallus gallus [Ogawa 1983]
- placenta; Homo sapiens [Kinoshita 1988, Kress 1982, Church 1992, Mahuran 1990, Stirling 1972, Sharma 2003, Mark 2003, Lemieux 2006, Rountree 2009, Macauley 2005, Tropak 2015]
- plasma (desalinated); Homo sapiens [Perez 1999a]
- pleomorphic adenoma cell (total activity of N-acetyl-beta-hexosaminidase (HEX), as well as HEX A and HEX B, in pleomorphic adenoma is significantly higher compared with normal human salivary gland); Homo sapiens [Borzym-Kluczyk 2008]
- promastigote; Leishmania major [Schlein 1991]
- pupa; Bombyx mori [Kokuho 2010]
- pupa (up-regulation of OfHEX1 transcription, specific to the integument during the pupation); Ostrinia furnacalis [Liu 2011]
- renal cell carcinoma cell (a similar pattern in activity of isoforms of isoenzymes A and B in normal and cancerous renal tissue is observed); Homo sapiens [Borzym-Kluczyk 2007]
- roe; Mugil cephalus [DeGaspari 1988]
- S2 cell; Drosophila melanogaster [Koo 2008]
- S2 cell (transfected with human erythropoietin); Drosophila melanogaster [Kim 2009]
- salivary gland; Homo sapiens [Borzym-Kluczyk 2008]
- scutellum; Zea mays [Oikawa 2003]
- seed; Glycine max, Pisum sativum [Gers-Barlag 1988, Harley 1987]
- seed (germinating seeds); Trigonella foenum-graecum, Lupinus luteus [Bouquelet 1978, Bouquelet 1976, Pocsi 1990a, Pocsi 1990b]
- seed (meal); Canavalia ensiformis [Li 1970]
- seed (substantial activity detected in dry seed. Activity increases before germination but exclusively in the embryo); Zea mays [Oikawa 2003]
- seedling (most of the activity is found in the scutellum, and lower levels in shoots and roots); Zea mays [Oikawa 2003]
- semen; Oryctolagus cuniculus, Bos taurus [Farooqui 1980, Khar 1977]
- seminal plasma (no significant difference is found in total enzyme activity between normozoospermic controls and patients with secretory azoospermia. Ioenzyme A activity is significantly lower and the ratio between total enzyme activity and isoenzyme A activity is significantly higher in azoospermic patients compared to controls. This difference does not represent a useful marker of secretory azoospermia); Homo sapiens [Tassi 2006]
- serum; Homo sapiens, Limulus polyphemus, Gallus gallus, Rattus norvegicus [Ribeiro 1991, Prence 1993, Jain 1977, Verpoorte 1974, Moon 2002, Tancini 2000, Szajda 2008]
- serum (cord serum and maternal serum); Homo sapiens [Stirling 1972]
- SF-9 cell (cell culture); Spodoptera frugiperda [Tomiya 2006]
- shoot; Zea mays [Oikawa 2003]
- silk gland (of fifth instar larvae, BmGlcNAcase 1); Bombyx mori [Kokuho 2010]
- skin (normal adult retroauricular skin); Homo sapiens [Olszewska 2007]
- skin (of fifth instar larvae, BmGlcNAcase 1); Bombyx mori [Kokuho 2010]
- skin (of fifth instar larvae, low expression level of BmGlcNAcase 2); Bombyx mori [Kokuho 2010]
- skin fibroblast; Homo sapiens [Dawson 1973]
- soleus; Mus musculus [Gutternigg 2009]
- sperm; Rhinella arenarum [Martinez 2000]
- spermatozoon (DmHEXA); Drosophila melanogaster [Cattaneo 2006]
- spermatozoon (DmHEXB); Drosophila melanogaster [Cattaneo 2006]
- spleen; Bos taurus, Rattus norvegicus [Verpoorte 1972, Tancini 2000]
- sporangiophore; Phycomyces blakesleeanus [Cohen 1986]
- stomach; Palaemon carinicauda [Sun 2018]
- synovial fluid; Homo sapiens [Marciniak 2006]
- synovial fluid (in synovial fluid of patients with juvenile idiopathic arthritis and rheumatoid arthritis, the specific activity of N-acetyl-beta-hexosaminidase and its isoenzymes significantly increases in comparison to control and patients with diseases of a non-inflammatory etiology. In the synopvial fluid of control and diseased groups, N-acetyl-beta-hexosaminidase constitutes a higher percent of total proteins than in serum); Homo sapiens [Popko 2007]
- testis; Bos taurus, Ovis aries [Sarber 1978, Woollen 1961]
- testis (DmHEXA); Drosophila melanogaster [Cattaneo 2006]
- testis (DmHEXB); Drosophila melanogaster [Cattaneo 2006]
- tibialis anterior; Mus musculus [Gutternigg 2009]
- urine; Homo sapiens [Kress 1982, Perez 1999b, Szajda 2008]
- uterus; Mus musculus [Gutternigg 2009]
- uterus (increased activity in pregnant rats, largely due to the enzyme in endometrium and not to the uterus as a whole); Rattus norvegicus [Tancini 2000]
- viscus; Halocynthia roretzi, Styela plicata [Uda 1983, Shigeta 1982]
- whole body (whole fly homogenates); Phlebotomus papatasi [Jacobson 2007]

Post-translational modification:
- glycoprotein; Pisum sativum, Penicillium oxalicum, Homo sapiens, Bos taurus, Trichomonas vaginalis, Aspergillus oryzae, Capsicum annuum, Aspergillus versicolor [Harley 1987, Yamamoto 1985, Potier 1979, Perez 1999a, Church 1992, Den Tandt 1991, Mahuran 1990, Khar 1977, Sanon 2001, Plihal 2007, Ghosh 2011, Bojarova 2019, Skerlova 2018]
- glycoprotein (N-acetyl-galactosaminylation); Turbatrix aceti [Bedi 1984]
- glycoprotein (N-acetyl-glucosaminylation); Trigonella foenum-graecum, Turbatrix aceti, Aspergillus niger, Patella vulgata [Bouquelet 1978, Bedi 1984, Jones 1980, Phizackerley 1974]
- glycoprotein (carbohydrate modification); Homo sapiens [Kress 1982, Miller 1993]
- glycoprotein (carbohydrate units on enzymes isolated from I-cell or Pseudo-Hurler patients show modification to hybrid- or complex-type oligosaccharide); Homo sapiens [Miller 1993]
- glycoprotein (dimerization and N-glycosylation are the strategies of the enzyme for catalytic subunit stabilization); Aspergillus oryzae [Ettrich 2007]
- glycoprotein (each monomer is N-glycosylated at Asn164 and Asn375); Ostrinia furnacalis [Liu 2011]
- glycoprotein (fucosylation); Trigonella foenum-graecum, Turbatrix aceti, Aspergillus niger [Bouquelet 1978, Bedi 1984, Jones 1980]
- glycoprotein (galactosylation); Homo sapiens, Turbatrix aceti, Aspergillus niger, Patella vulgata [Kress 1982, Bedi 1984, Jones 1980, Phizackerley 1974, Verpoorte 1974]
- glycoprotein (glucosaminylation); Homo sapiens, Bos taurus [Verpoorte 1974, Verpoorte 1972]
- glycoprotein (increased amount of galactose present on mucolipidosis enzyme compared to normal enzyme); Homo sapiens [Kress 1982]
- glycoprotein (low molecular weight form EII); Mucor fragilis [Yamamoto 1986]
- glycoprotein (mannosylation); Trigonella foenum-graecum, Rhipicephalus microplus, Turbatrix aceti, Aspergillus niger, Patella vulgata [Bouquelet 1978, Del Pino 1999, Bedi 1984, Jones 1980, Phizackerley 1974]
- glycoprotein (modification at the carbohydrate moiety of hexosaminidase B causes appearance of acidic variant form); Homo sapiens [Kinoshita 1988]
- glycoprotein (mucolipidosis enzyme shows decreased carbohydrate composition compared to normal enzyme); Homo sapiens [Kress 1982]
- glycoprotein (neutral hexose); Bos taurus [Kitchen 1985]
- glycoprotein (neutral sugar); Bombyx mori, Bos taurus [Kimura 1976, Verpoorte 1972]
- glycoprotein (sialylation); Homo sapiens, Patella vulgata, Bos taurus [Kinoshita 1988, Phizackerley 1974, Verpoorte 1974, Verpoorte 1972]
- glycoprotein (the enzyme has 6 potential N-glycosylation sites at asparagine residues 170, 343, 378, 433, 453, and 527); Talaromyces flavus [Kulik 2015]
- proteolytic modification (the enzyme precursor is processed early in the biosynthesis, shortly after the addition of N-glycans through the action of a dibasic peptidase, cleaving both before and after the dibasic sequence. Binding of the released propeptide to the catalytic subunit of Hex is essential for its activation. The fungus is able to actively regulate the concentration of the processed propeptide in endoplasmic reticulum and thus the specific activity of the produced Hex. This regulatory mechanism enables the control of the catalytic activity and architecture of the secreted enzyme according to the needs of the producing cell at various stages of its growth cycle); Aspergillus oryzae [Plihal 2007]

Variants:
- HEXB mutation, a 91 base pair deletion constituting the entirety of exon 12. 15 base pair deletion at the 3' end of intron 11; Felis catus [Bradbury 2009]
- construction of a C-terminally truncated TS12 beta-HEX1 mutant, Hex1-DELTAC, comprising amino acids 1-502. Hex1-DELTAC consists of two domains, an N-terminal domain, residues 14-157, that consists of two long alpha-helices and seven beta-sheets, and a central catalytic domain, the catalytic domain is a typical (beta/alpha)8-barrel, a cyclic 8fold repeat of beta-strand/loop/alpha-helix units in which the beta-strands form the central 8-stranded beta-barrel; Paenibacillus sp. TS12 [Sumida 2009]
- construction of truncated enzyme mutants, GH84C fragments comprising the catalytic module only, or additionally the adjacent CBM32 or the FN3 modules; Clostridium perfringens [Ficko-Blean 2009]
- enzyme consists of a tandem repeat of two 53% sequence-identical catalytic domains designated as GH20-1 and GH20-2, respectively. Separate expression of the two domains, GH20-1 has an enzymatic activity of one-fourth compared to GH20-2; Streptococcus pneumoniae [Jiang 2011]
- betaAsp452Asn/betaLeu453Arg (the mutant enzyme of HexB exhibits more than 30fold increase in its ability to hydrolyze a 6-sulfated substrate and is able to hydrolyze GM2 ganglioside when the GM2 activator protein is replaced by sodium taurocholate); Homo sapiens [Sharma 2003]
- D148A (the mutant shows 868fold decreased catalytic efficiency with 3-fluoro-4-nitrophenyl N-acetyl-beta-D-galactosaminide compared to the wild type enzyme); Homo sapiens [Alteen 2016]
- D148N (the mutant shows 4190fold decreased catalytic efficiency with 3-fluoro-4-nitrophenyl N-acetyl-beta-D-galactosaminide compared to the wild type enzyme); Homo sapiens [Alteen 2016]
- D183N (no activity with 4-methylumbelliferyl N-acetyl-beta-D-glucosamine. Kcat/KM for 4-nitrophenyl N-acetyl-beta-D-glucosamine is 13333fold lower than wild-type value. Biofilm-detachment activity is very low); Aggregatibacter actinomycetemcomitans [Manuel 2007]
- D246N (mutant); Streptomyces sp. [Mark 1998]
- D306A (the mutant enzyme is inactive with 4-nitrophenyl N-acetyl-beta-D-glucosaminide and chitobiose); Stackebrandtia nassauensis [Wang 2019]
- D306E (the mutant enzyme shows 4.2% activity with 4-nitrophenyl N-acetyl-beta-D-glucosaminide compared to the wild type and is inactive with chitobiose); Stackebrandtia nassauensis [Wang 2019]
- D306E/E307D (the mutant enzyme shows 2.7% activity with 4-nitrophenyl N-acetyl-beta-D-glucosaminide compared to the wild type and is inactive with chitobiose); Stackebrandtia nassauensis [Wang 2019]
- D306N (the mutant enzyme is inactive with 4-nitrophenyl N-acetyl-beta-D-glucosaminide and chitobiose); Stackebrandtia nassauensis [Wang 2019]
- D321E (site-directed mutagenesis, the Hex1 mutant shows reduced activity compared to the wild-type enzyme); Paenibacillus sp. TS12 [Sumida 2009]
- D321N (site-directed mutagenesis, almost inactive Hex1 mutant); Paenibacillus sp. TS12 [Sumida 2009]
- D325A/E326A (complete loss of activity); Medicago truncatula [Wang 2023]
- E149A (the mutant shows 1.6fold decreased catalytic efficiency with 4-nitrophenyl N-acetyl-beta-D-galactosaminide and 0.85fold increased catalytic efficiency with 3-fluoro-4-nitrophenyl N-acetyl-beta-D-galactosaminide compared to the wild type enzyme); Homo sapiens [Alteen 2016]
- E149Q (the mutant shows 2.2fold decreased catalytic efficiency with 4-nitrophenyl N-acetyl-beta-D-galactosaminide compared to the wild type enzyme); Homo sapiens [Alteen 2016]
- E184Q (no activity with 4-methylumbelliferyl N-acetyl-beta-D-glucosamine. Kcat/KM for 4-nitrophenyl N-acetyl-beta-D-glucosamine is 70.6fold lower than wild-type value. pH-optimum is shifted from pH 5.8 for wild-type enzyme to pH 6.8 for the mutant enzyme); Aggregatibacter actinomycetemcomitans [Manuel 2007]
- E307A (the mutant enzyme shows 2.0% activity with 4-nitrophenyl N-acetyl-beta-D-glucosaminide compared to the wild type and is inactive with chitobiose); Stackebrandtia nassauensis [Wang 2019]
- E307D (the mutant enzyme shows 8.6% activity with 4-nitrophenyl N-acetyl-beta-D-glucosaminide compared to the wild type and is inactive with chitobiose); Stackebrandtia nassauensis [Wang 2019]
- E307Q (the mutant enzyme shows 1.5% activity with 4-nitrophenyl N-acetyl-beta-D-glucosaminide compared to the wild type and is inactive with chitobiose); Stackebrandtia nassauensis [Wang 2019]
- E314Q (mutant); Streptomyces sp. [Mark 1998]
- E322D (site-directed mutagenesis, the Hex1 mutant shows highly reduced activity compared to the wild-type enzyme); Paenibacillus sp. TS12 [Sumida 2009]
- E322Q (site-directed mutagenesis, the Hex1 mutant shows reduced activity compared to the wild-type enzyme); Paenibacillus sp. TS12 [Sumida 2009]
- E328A (activity similar to wild-type); Ostrinia furnacalis [Liu 2011]
- E328Q (about 20% decrease in activity); Ostrinia furnacalis [Liu 2011]
- E332Q (no activity with 4-methylumbelliferyl N-acetyl-beta-D-glucosamine. Kcat/KM for 4-nitrophenyl N-acetyl-beta-D-glucosamine is 2000fold lower than wild-type value. Biofilm-detachment activity is 28fold less efficient than the wild-type); Aggregatibacter actinomycetemcomitans [Manuel 2007]
- H433A (about 20% decrease in activity); Ostrinia furnacalis [Liu 2011]
- H92A (the mutant shows 69fold decreased catalytic efficiency with 4-nitrophenyl N-acetyl-beta-D-galactosaminide compared to the wild type enzyme); Homo sapiens [Alteen 2016]
- R162H (mutant); Streptomyces sp. [Mark 1998]
- R178H (from patient with the genetic disease GM2-gangliosidosis B1 variant, mutated Hex A, altered active site of alpha subunit); Homo sapiens [Perez 1999a]
- R27A (no activity with 4-methylumbelliferyl N-acetyl-beta-D-glucosamine. Kcat/KM for 4-nitrophenyl N-acetyl-beta-D-glucosamine is 2400fold lower than wild-type value. Biofilm-detachment activity is 20fold less efficient than the wild-type); Aggregatibacter actinomycetemcomitans [Manuel 2007]
- R27K (no activity with 4-methylumbelliferyl N-acetyl-beta-D-glucosamine. Kcat/KM for 4-nitrophenyl N-acetyl-beta-D-glucosamine is 1714fold lower than wild-type value. Biofilm-detachment activity is 26fold less efficient than the wild-type); Aggregatibacter actinomycetemcomitans [Manuel 2007]
- R424Q (the mutant form of HexA shows about 3fold increase in its Km-value for the complex of GM2 activator protein and GM2 ganglioside); Homo sapiens [Sharma 2003]
- V327G (about 30% decrease in activity); Ostrinia furnacalis [Liu 2011]

References:
[Wheeler 1982] Wheeler, P.R.; Bharadwaj, V.P.; Gregory, D. N-Acetyl-beta-glucosaminidase, beta-glucuronidase and acid phosphatase in Mycobacterium leprae (1982), J. Gen. Microbiol., 128, 1063-1071.
[Schlein 1991] Schlein, Y.; Jacobosn, R.L.; Shlomai, J. Chitinase secreted by Leishmania in the sandfly vector (1991), Proc. R. Soc. Lond. B Biol. Sci., 245, 121-126.
[Barber 1989] Barber, M.S.; Ride, J.P. Purification and properties of a wheat leaf N-acetyl-beta-D-hexosaminidase (1989), Plant Sci., 60, 163-172.
[Gers-Barlag 1988] Gers-Barlag, H.; Bartz, I.; Ruediger, H. beta-N-Acetylhexosaminidase from soybean (1988), Phytochemistry, 27, 3739-3741.
[Kinoshita 1988] Kinoshita, K.; Taniguchi, N.; Makita, A.; Narita, M.; Oikawa, K. Purification and characterization of beta-N-acetylhexosaminidase I from human placenta (1988), J. Biochem., 104, 827-831.
[DeGaspari 1988] DeGaspari, R.; Li, S.C.; Li, Y.T. A GM2-specific beta-hexosaminidase from the roe of striped mullet (Mugil cephalus) (1988), J. Biol. Chem., 263, 1325-1328.
[Harley 1987] Harley, S.M.; Beevers, L. Isozymes of beta-N-acetylhexosaminidase from pea seeds (Pisum sativum L.) (1987), Plant Physiol., 85, 1118-1122.
[Yamamoto 1986] Yamamoto, K.; Tsuji, Y.; Matsushita, S.; Kumagai, H.; Tochikura, T. Purification and properties of beta-N-acetylhexosaminidase from Mucor fragilis grown in bovine blood (1986), Appl. Environ. Microbiol., 51, 1019-1023.
[Dewji 1986] Dewji, N.N.; De-Keyser, D.R.; Stirling, J.L. Purification and characterization of beta-N-acetylhexosaminidase I2 from human liver (1986), Biochem. J., 234, 157-162.
[Yamamoto 1985] Yamamoto, K.; Lee, K.M.; Kumagai, H.; Tochikura, T. Purification and characterization of beta-N-acetylhexosaminidase from Penicillium oxalicum (1985), Agric. Biol. Chem., 49, 611-619.
[Ogawa 1983] Ogawa, Y.; Nakamura, R.; Sato, Y. Purification of beta-N-acetylhexosaminidase from egg white abd the microsomal and lysosomal fractions of hen oviduct (1983), Agric. Biol. Chem., 47, 2085-2089.
[Uda 1983] Uda, Y.; Itoh, T. Purification and characterization of beta-N-acetylhexosaminidase from the ascidian, Halocynthia roretzi (1983), J. Biochem., 93, 847-855.
[Kress 1982] Kress, B.C.; Hirani, S.; Freeze, H.H.; Little, L.; Miller, A.L. Mucolipidosis III beta-N-acetyl-D-hexosaminidase A. Purification and properties (1982), Biochem. J., 207, 421-428.
[Shigeta 1982] Shigeta, S.; Matsuda, A.; Oka, S. Purification and characterization of a beta-N-acetylhexosaminidase of sea-squirt (1982), J. Biochem., 92, 163-172.
[Farooqui 1980] Farooqui, A.A.; Srivastava, P.N. Isolation of beta-N-acetylhexosaminidase from rabbit semen and its role in fertilization (1980), Biochem. J., 191, 827-834.
[Potier 1979] Potier, M.; Teitelbaum, J.; Melancon, S.B.; Dallaire, L. Purification and some properties of liver and brain beta-N-acetyl-hexosaminidase S (1979), Biochim. Biophys. Acta, 566, 80-87.
[Sarber 1978] Sarber, R.L.; Distler, J.J.; Jourdian, G.W. beta-N-Acetylhexosaminidase from bovine testes (1978), Methods Enzymol., 50, 520-523.
[Bouquelet 1978] Bouquelet, S.; Spik, G. Properties of four molecular forms of N-acetyl-beta-D-hexosaminidase isolated from germinating seeds of fenugreek (Trigonella foenum graecum) (1978), Eur. J. Biochem., 84, 551-559.
[Bouquelet 1976] Bouquelet, S.; Spik, G. Characterization and localization of four forms of N-acetyl-beta-D-hexosaminidase from fenugreek (Trigonella foenum graecum) germinated seeds (1976), FEBS Lett., 63, 95-101.
[Dawson 1973] Dawson, G.; Propper, R.L.; Dorfman, A. Partial purification of beta-N-acetylhexosaminidase A by affinity chromatography (1973), Biochem. Biophys. Res. Commun., 54, 1102-1110.
[Li 1970] Li, S.C.; Li, Y.T. Studies on the glycosidases of jack bean meal, III. Crystallisation and properties of beta-N-acetylhexosaminidase (1970), J. Biol. Chem., 245, 5153-5160.
[Perez 1999a] Perez, L.F.; Ribeiro, H.M.; Casal, J.A.; Pinto, R.A.; Sa Miranda, M.C.; Tutor, J.C. Thermodynamic characterization of the mutated isoenzyme A of beta-N-acetylhexosaminidase in GM2-gangliosidosis B1 variant (1999), Clin. Chim. Acta, 285, 45-51.
[Del Pino 1999] Del Pino, F.B.; Brandelli, A.; Termignoni, C.; Gonzales, J.C.; Henriques, J.A.P.; Dewes, H. Purification and characterization of beta-N-acetylhexosaminidase from bovine tick Boophilus microplus (Ixodide) larvae (1999), Comp. Biochem. Physiol. B, 123, 193-200.
[Mark 1998] Mark, B.L.; Wasney, G.A.; Salo, T.J.S.; Khan, A.M.; Cao, Z.; Robbins, P.W.; James, M.N.G.; Triggs-Raine, B.L. Structural and functional characterization of Streptomyces plicatus beta-N-acetylhexosaminidase by comparative molecular modeling and site-directed mutagenesis (1998), J. Biol. Chem., 273, 19618-19624.
[Ribeiro 1991] Ribeiro, M.G.; Pinto, R.A.; Dos Santos, M.R.; Maia, M.; Sa Miranda, M.C. Biochemical characterization of beta-acetylhexosaminidase in different biological specimens from eleven patients with GM2-gangliosidosis B1 variant (1991), J. Inherit. Metab. Dis., 14, 715-720.
[Prence 1996] Prence, E.M.; Zalewski, I.; Natowicz, M.R. Unusual thermolability properties of beta-hexosaminidase: Studies of enzyme from cultured cells and clinical implications (1996), Am. J. Med. Genet., 65, 320-324.
[Perez 1999b] Perez, L.F.; Martinez, M.I.; Ribeiro, H.M.; Pinto, R.A.; Sa Miranda, M.C.; Tutor, J.C. Characterization of the isoenzyme profile of beta-N-acetylhexosaminidase in the urine of newborns (1999), Clin. Chem. Lab. Med., 37, 765-769.
[Church 1992] Church, W.B.; Swenson, L.; James, M.N.G. Crystallization of human beta-N-acetylhexosaminidase B (1992), J. Mol. Biol., 227, 577-580.
[Miller 1993] Miller, A.L.; Norton, V.; Robertson, R.; Jenks, M.; Yeh, R.Y.; Wright, D. Light and heavy lysosomes: characterization of N-acetyl-beta-D-hexosaminidase isolatad from normal and I-cell disease lymphoblasts (1993), Glycobiology, 3, 313-318.
[Koga 1996] Koga, D.; Hoshika, H.; Matsushita, M.; Tanaka, A.; Ide, A.; Kono, M. Purification and characterization of beta-N-acetylhexosaminidase from the liver of a prawn, Penaeus japonicus (1996), Biosci. Biotechnol. Biochem., 60, 194-199.
[Pocsi 1990a] Pocsi, I.; Kiss, L.; Nanasi, P. Studies on the N-acetyl-beta-D-hexosaminidase B from germinating Lupinus luteus L. seeds: I. Purification and characterization (1990), Biochim. Biophys. Acta, 1039, 110-118.
[Pocsi 1990b] Pocsi, I.; Kiss, L.; Zsoldos-Madi, V.; Pinter, I. Studies on the N-acetyl-beta-D-hexosaminidase B from germinating Lupinus luteus L. seeds: II. Mechanism and inhibition with some 2-acetamido-2-deoxyaldono(1-4)lactones (1990), Biochim. Biophys. Acta, 1039, 119-122.
[Den Tandt 1991] Den Tandt, W.R.; Scharpe, S. Characteristics of hexosaminidase A in homogenates of white blood cells using methylumbelliferyl-N-acetyl-beta-D-glucosaminide-6-sulphate as substrate (1991), Clin. Chim. Acta, 199, 231-236.
[Prence 1993] Prence, E.M.; Natowicz, M.R.; Zalewski, I. Unusual thermolability properties of leukocyte beta-hexosaminidase: Implications in screening for carriers of Tay-Sachs disease (1993), Clin. Chem., 39, 1811-1814.
[Mahuran 1990] Mahuran, D.J. Characterization of human placental beta-hexosaminidase I2: Proteolytic processing intermediates of hexosaminidase A (1990), J. Biol. Chem., 265, 6794-6799.
[Iwamoto 1987] Iwamoto, T.; Okiura, T.; Sasaki, T.; Inaoka, M. Kinds of glycosidase and properties of beta-N-acetylglucosaminidase bound to mycelia of Streptomyces sp. (1987), J. Ferment. Technol., 65, 593-596.
[Cohen 1986] Cohen, R.J. beta-N-Acetylglucosaminidase from Phycomyces blakesleeanus (1986), Plant Sci., 43, 93-101.
[Kitchen 1985] Kitchen, B.J.; Masters, C.J. Purification and properties of bovine mammary gland N-acetyl-beta-D-glucosaminidase (1985), Biochim. Biophys. Acta, 831, 125-132.
[Bedi 1984] Bedi, G.S.; Shah, R.H.; Bahl, O.P. Studies on Turbatrix aceti beta-N-acetylglucosaminidase. 1.Purification and physicochemical characterization (1984), Arch. Biochem. Biophys., 233, 237-250.
[Jones 1980] Jones, C.S.; Kosman, D.J. Purification, properties, kinetics, and mechanism of beta-N-acetylglucosaminidase from Aspergillus niger (1980), J. Biol. Chem., 255, 11861-11869.
[Khar 1977] Khar, A.; Anand, S.R. Studies on the glycosidases of semen. Purification and properties of beta-N-acetylglucosaminidase from bull sperm (1977), Biochim. Biophys. Acta, 483, 141-151.
[Jain 1977] Jain, R.S.; Binder, R.L.; Walz, C.; Buck, C.A.; Warren, L. Purification of beta-N-acetyl-D-glucosaminidase of the horseshoe crab by affinity chromatography (1977), J. Chromatogr., 136, 141-146.
[Kimura 1976] Kimura, S. Insect haemolymph exo-beta-N-acetylglucosaminidase from Bombyx mori (1976), Biochim. Biophys. Acta, 446, 399-406.
[Phizackerley 1974] Phizackerley, P.J.R.; Bannister, J.V. The characterization of N-acetylglucosaminidases from the limpet Patella vulgata L. (1974), Biochim. Biophys. Acta, 362, 129-135.
[Verpoorte 1974] Verpoorte, J.A. Isolation and characterization of the major beta-N-acetyl-D-glucosaminidase from human plasma (1974), Biochemistry, 13, 793-799.
[Verpoorte 1972] Verpoorte, J.A. Purification of two beta-N-acetyl-D-glucosaminidases from beef spleen (1972), J. Biol. Chem., 247, 4787-4793.
[Stirling 1972] Stirling, J.L. Separation and characterization of N-acetyl-beta-glucosaminidases A and P from maternal serum (1972), Biochim. Biophys. Acta, 271, 154-162.
[Woollen 1961] Woollen, J.W.; Heymorth, R.; Walker, P.G. Studies on glucosaminidases. 3. Testicular N-acetyl-beta-D-glucosaminidase and N-acetyl-beta-D-galactosaminidase (1961), Biochem. J., 78, 111-116.
[Moon 2002] Moon, J.K.; Han, B.K.; Jo, D.H. Purification and characterization of a N-acetyl-beta-D-hexosaminidase from broiler serum (2002), Adv. Chitin Sci., 6, 271-272.
[Tancini 2000] Tancini, B.; Emiliani, C.; Mencarelli, S.; Cavalieri, C.; Stirling, J.L.; Orlacchio, A. Evidence for the regulation of beta-N-acetylhexosaminidase expression during pregnancy in the rat (2000), Biochim. Biophys. Acta, 1475, 184-190.
[Sharma 2003] Sharma, R.; Bukovac, S.; Callahan, J.; Mahuran, D. A single site in human beta-hexosaminidase A binds both 6-sulfate-groups on hexosamines and the sialic acid moiety of GM2 ganglioside (2003), Biochim. Biophys. Acta, 1637, 113-118.
[Sanon 2001] Sanon, A.; Lawrence, F.; Bories, C.; Loiseau, P.M. Purification of N-acetyl-beta-D-hexosaminidase from Trichomonas vaginalis (2001), Exp. Parasitol., 97, 169-172.
[Mark 2003] Mark, B.L.; Mahuran, D.J.; Cherney, M.M.; Zhao, D.; Knapp, S.; James, M.N. Crystal structure of human beta-hexosaminidase B: understanding the molecular basis of Sandhoff and Tay-Sachs disease (2003), J. Mol. Biol., 327, 1093-1109.
[Oikawa 2003] Oikawa, A.; Itoh, E.; Ishihara, A.; Iwamura, H. Purification and characterization of beta-N-acetylhexosaminidase from maize seedlings (2003), J. Plant Physiol., 160, 991-999.
[Martinez 2000] Martinez, M.L.; Martelotto, L.; Cabada, M.O. Purification and biological characterization of N-acetyl-beta-D-glucosaminidase from Bufo arenarum spermatozoa (2000), Mol. Reprod. Dev., 57, 194-203.
[Tomiya 2006] Tomiya, N.; Narang, S.; Park, J.; Abdul-Rahman, B.; Choi, O.; Singh, S.; Hiratake, J.; Sakata, S.; Betenbaugh, M.J.; Palter, K.B.; Lee, Y.C. Purification, characterization, and cloning of a spodoptera frugiperda SF9 beta-N-acetylhexosaminidase that hydrolyzes terminal N-acetylglucosamine on N-glycan core (2006), J. Biol. Chem., 281, 19545-19560.
[Lemieux 2006] Lemieux, M.J.; Mark, B.L.; Cherney, M.M.; Withers, S.G.; Mahuran, D.J.; James, M.N. Crystallographic Structure of Human beta-Hexosaminidase A: Interpretation of Tay-Sachs Mutations and Loss of G(M2) Ganglioside Hydrolysis (2006), J. Mol. Biol., 359, 913-929.
[Arfi 2006] Arfi, A.; Zisling, R.; Richard, E.; Batista, L.; Poenaru, L.; Futerman, A.H.; Caillaud, C. Reversion of the biochemical defects in murine embryonic Sandhoff neurons using a bicistronic lentiviral vector encoding hexosaminidase alpha and beta (2006), J. Neurochem., 96, 1572-1579.
[Olszewska 2007] Olszewska, E.; Olszewski, S.; Borzym-Kluczyk, M.; Zwierz, K. Role of N-acetyl-beta-d-hexosaminidase in cholesteatoma tissue (2007), Acta Biochim. Pol., 54, 365-370.
[Plihal 2007] Plihal, O.; Sklenar, J.; Hofbauerova, K.; Novak, P.; Man, P.; Pompach, P.; Kavan, D.; Ryslava, H.; Weignerova, L.; Charvatova-Pisvejcova, A.; Kren, V.; Bezouska, K. Large propeptides of fungal beta-N-acetylhexosaminidases are novel enzyme regulators that must be intracellularly processed to control activity, dimerization, and secretion into the extracellular environment (2007), Biochemistry, 46, 2719-2734.
[Ettrich 2007] Ettrich, R.; Kopecky, V.; Hofbauerova, K.; Baumruk, V.; Novak, P.; Pompach, P.; Man, P.; Plihal, O.; Kuty, M.; Kulik, N.; Sklenar, J.; Ryslava, H.; Kren, V.; Bezouska, K. Structure of the dimeric N-glycosylated form of fungal beta-N-acetylhexosaminidase revealed by computer modeling, vibrational spectroscopy, and biochemical studies (2007), BMC Struct. Biol., 7, 32.
[Borzym-Kluczyk 2007] Borzym-Kluczyk, M.; Radziejewska, I.; Olszewska, E.; Szajda, S.; Zwierz, K. Statistical evaluation of the isoform patterns of N-acetyl-beta-hexosaminidase from human renal cancer tissue separated by isoelectrofocusing (2007), Clin. Biochem., 40, 403-406.
[Tassi 2006] Tassi, C.; Angelini, A.; Beccari, T.; Capodicasa, E. Fluorimetric determination of activity and isoenzyme composition of N-acetyl-beta-D-hexosaminidase in seminal plasma of fertile men and infertile patients with secretory azoospermia (2006), Clin. Chem. Lab. Med., 44, 843-847.
[Marciniak 2006] Marciniak, J.; Zalewska, A.; Popko, J.; Zwierz, K. Optimization of an enzymatic method for the determination of lysosomal N-acetyl-beta-D-hexosaminidase and beta-glucuronidase in synovial fluid (2006), Clin. Chem. Lab. Med., 44, 933-937.
[Borzym-Kluczyk 2008] Borzym-Kluczyk, M.; Olszewska, E.; Radziejewska, I.; Lewszuk, A.; Zwierz, K. Isoenzymes of N-acetyl-beta-hexosaminidase in human pleomorphic adenoma and healthy salivary glands: a preliminary study (2008), Clin. Chem. Lab. Med., 46, 131-136.
[Popko 2007] Popko, J.; Marciniak, J.; Zalewska, A.; Gorska, A.; Zwierz, K.; Sierakowski, S.; Urban, M. Activity of N-acetyl-beta-hexosaminidase and its isoenzymes in serum and synovial fluid from patients with different arthropathies (2007), Clin. Exp. Rheumatol., 24, 690-693.
[Manuel 2007] Manuel, S.G.; Ragunath, C.; Sait, H.B.; Izano, E.A.; Kaplan, J.B.; Ramasubbu, N. Role of active-site residues of dispersin B, a biofilm-releasing beta-hexosaminidase from a periodontal pathogen, in substrate hydrolysis (2007), FEBS J., 274, 5987-5999.
[Jacobson 2007] Jacobson, R.L.; Studentsky, L.; Schlein, Y. Glycolytic and chitinolytic activities of Phlebotomus papatasi (Diptera: Psychodidae) from diverse ecological habitats (2007), Folia Parasitol., 54, 301-309.
[Cattaneo 2006] Cattaneo, F.; Pasini, M.E.; Intra, J.; Matsumoto, M.; Briani, F.; Hoshi, M.; Perotti, M.E. Identification and expression analysis of Drosophila melanogaster genes encoding beta-hexosaminidases of the sperm plasma membrane (2006), Glycobiology, 16, 786-800.
[Koo 2008] Koo, I.C.; Ohol, Y.M.; Wu, P.; Morisaki, J.H.; Cox, J.S.; Brown, E.J. Role for lysosomal enzyme beta-hexosaminidase in the control of mycobacteria infection (2008), Proc. Natl. Acad. Sci. USA, 105, 710-715.
[Dudzik 2008] Dudzik, D.; Knas, M.; Gocal, M.; Borzym-Kluczyk, M.; Szajda, S.D.; Knas-Karaszewska, K.; Tomaszewski, J.; Zwierz, K. Activity of N-acetyl-beta-D-hexosaminidase (HEX) and its isoenzymes A and B in human milk during the first 3 months of breastfeeding (2008), Adv. Med. Sci., 53, 300-304.
[Gutternigg 2009] Gutternigg, M.; Rendic, D.; Voglauer, R.; Iskratsch, T.; Wilson, I.B. Mammalian cells contain a second nucleocytoplasmic hexosaminidase (2009), Biochem. J., 419, 83-90.
[Rountree 2009] Rountree, J.S.; Butters, T.D.; Wormald, M.R.; Boomkamp, S.D.; Dwek, R.A.; Asano, N.; Ikeda, K.; Evinson, E.L.; Nash, R.J.; Fleet, G.W. Design, synthesis, and biological evaluation of enantiomeric beta-N-acetylhexosaminidase inhibitors LABNAc and DABNAc as potential agents against Tay-Sachs and Sandhoff disease (2009), ChemMedChem, 4, 378-392.
[Kim 2009] Kim, Y.K.; Kim, K.R.; Kang, D.G.; Jang, S.Y.; Kim, Y.H.; Cha, H.J. Suppression of beta-N-acetylglucosaminidase in the N-glycosylation pathway for complex glycoprotein formation in Drosophila S2 cells (2009), Glycobiology, 19, 301-308.
[Szajda 2008] Szajda, S.D.; Snarska, J.; Jankowska, A.; Puchalski, Z.; Zwierz, K. Isoenzymes A and B of N-acetyl-beta-D-hexosaminidase in serum and urine of patients with pancreatic cancer (2008), Hepatogastroenterology, 55, 695-698.
[Bradbury 2009] Bradbury, A.M.; Morrison, N.E.; Hwang, M.; Cox, N.R.; Baker, H.J.; Martin, D.R. Neurodegenerative lysosomal storage disease in European Burmese cats with hexosaminidase beta-subunit deficiency (2009), Mol. Genet. Metab., 97, 53-59.
[Macauley 2005] Macauley, M.S.; Whitworth, G.E.; Debowski, A.W.; Chin, D.; Vocadlo, D.J. O-GlcNAcase uses substrate-assisted catalysis: kinetic analysis and development of highly selective mechanism-inspired inhibitors (2005), J. Biol. Chem., 280, 25313-25322.
[Li 2009] Li, H.; Marcelo, F.; Bello, C.; Vogel, P.; Butters, T.D.; Rauter, A.P.; Zhang, Y.; Sollogoub, M.; Bleriot, Y. Design and synthesis of acetamido tri- and tetra-hydroxyazepanes: potent and selective beta-N-acetylhexosaminidase inhibitors (2009), Bioorg. Med. Chem., 17, 5598-5604.
[Kokuho 2010] Kokuho, T.; Yasukochi, Y.; Watanabe, S.; Inumaru, S. Molecular cloning and expression profile analysis of a novel beta-D-N-acetylhexosaminidase of domestic silkworm (Bombyx mori) (2010), Genes Cells, 15, 525-536.
[Ficko-Blean 2009] Ficko-Blean, E.; Gregg, K.J.; Adams, J.J.; Hehemann, J.H.; Czjzek, M.; Smith, S.P.; Boraston, A.B. Portrait of an enzyme, a complete structural analysis of a multimodular beta-N-acetylglucosaminidase from Clostridium perfringens (2009), J. Biol. Chem., 284, 9876-9884.
[Sumida 2009] Sumida, T.; Ishii, R.; Yanagisawa, T.; Yokoyama, S.; Ito, M. Molecular cloning and crystal structural analysis of a novel beta-N-acetylhexosaminidase from Paenibacillus sp. TS12 capable of degrading glycosphingolipids (2009), J. Mol. Biol., 392, 87-99.
[Gomes Junior 2010] Gomes Junior, J.E.; Souza, D.S.; Nascimento, R.M.; Lima, A.L.; Melo, J.A.; Rocha, T.L.; Miller, R.N.; Franco, O.L.; Grossi-de-Sa, M.F.; Abreu, L.R. Purification and characterization of a liver-derived beta-N-acetylhexosaminidase from marine mammal Sotalia fluviatilis (2010), Protein J., 29, 188-194.
[Liu 2011] Liu, T.; Zhang, H.; Liu, F.; Wu, Q.; Shen, X.; Yang, Q. Structural determinants of an insect beta-N-Acetyl-D-hexosaminidase specialized as a chitinolytic enzyme (2011), J. Biol. Chem., 286, 4049-4058.
[Jiang 2011] Jiang, Y.L.; Yu, W.L.; Zhang, J.W.; Frolet, C.; Di Guilmi, A.M.; Zhou, C.Z.; Vernet, T.; Chen, Y. Structural basis for the substrate specificity of a novel {beta}-N-acetyl-hexosaminidase StrH from Streptococcus pneumoniae R6 (2011), J. Biol. Chem., 286, 43004-43012.
[Ghosh 2011] Ghosh, S.; Meli, V.S.; Kumar, A.; Thakur, A.; Chakraborty, N.; Chakraborty, S.; Datta, A. The N-glycan processing enzymes alpha-mannosidase and beta-D-N-acetylhexosaminidase are involved in ripening-associated softening in the non-climacteric fruits of capsicum (2011), J. Exp. Bot., 62, 571-582.
[Bojarova 2019] Bojarova, P.; Kulik, N.; Slamova, K.; Hubalek, M.; Kotik, M.; Cvacka, J.; Pelantova, H.; Kren, V. Selective beta-N-acetylhexosaminidase from Aspergillus versicolor-a tool for producing bioactive carbohydrates (2019), Appl. Microbiol. Biotechnol., 103, 1737-1753 .
[Alteen 2016] Alteen, M.G.; Oehler, V.; Nemcovicova, I.; Wilson, I.B.; Vocadlo, D.J.; Gloster, T.M. Mechanism of human nucleocytoplasmic hexosaminidase D (2016), Biochemistry, 55, 2735-2747 .
[Kulik 2015] Kulik, N.; Slamova, K.; Ettrich, R.; Kren, V. Computational study of beta-N-acetylhexosaminidase from Talaromyces flavus, a glycosidase with high substrate flexibility (2015), BMC Bioinformatics, 16, 28 .
[Skerlova 2018] Skerlova, J.; Blaha, J.; Pachl, P.; Hofbauerova, K.; Kukacka, Z.; Man, P.; Pompach, P.; Novak, P.; Otwinowski, Z.; Brynda, J.; Vanek, O.; Rezacova, P. Crystal structure of native beta-N-acetylhexosaminidase isolated from Aspergillus oryzae sheds light onto its substrate specificity, high stability, and regulation by propeptide (2018), FEBS J., 285, 580-598 .
[Sun 2018] Sun, Y.; Zhang, J.; Xiang, J. Molecular characterization and function of beta-N-acetylglucosaminidase from ridgetail white prawn Exopalaemon carinicauda (2018), Gene, 648, 12-20 .
[Wang 2019] Wang, M.; Zheng, F.; Wang, T.; Lyu, Y.M.; Alteen, M.G.; Cai, Z.P.; Cui, Z.L.; Liu, L.; Voglmeir, J. Characterization of Stackebrandtia nassauensis GH 20 beta-hexosaminidase, a versatile biocatalyst for chitobiose degradation (2019), Int. J. Mol. Sci., 20, 1243 .
[Tropak 2015] Tropak, M.B.; Zhang, J.; Yonekawa, S.; Rigat, B.A.; Aulakh, V.S.; Smith, M.R.; Hwang, H.J.; Ciufolini, M.A.; Mahuran, D.J. Pyrimethamine derivatives insight into binding mechanism and improved enhancement of mutant beta-N-acetylhexosaminidase activity (2015), J. Med. Chem., 58, 4483-4493 .
[Wang 2023] Wang, Y.H.; Liu, W.; Cheng, J.; Li, R.J.; Wen, J.; Mysore, K.S.; Xie, Z.P.; Reinhardt, D.; Staehelin, C. An extracellular beta-N-acetylhexosaminidase of Medicago truncatula hydrolyzes chitooligosaccharides and is involved in arbuscular mycorrhizal symbiosis but not required for nodulation (2023), New Phytol., 239, 1954-1973.